REEP3 (receptor accessory protein 3)
Signalling relations curated in SPIKE. Organism: Homo sapiens.

Interacts with: SFN [PMID 15778465]